MNXR187406: reaction in the MetaNetX namespace

Reaction: ATP (MNXM3) + a maltodextrin (MNXM727738) + H2O (WATER) = AMP (MNXM728294) + phosphate (MNXM9)
Not balanced or not checked.

The same reaction in each source database:
- ModelSEED rxn47367: H2O + ATP + Maltodextrins = Phosphate + AMP
